Hoxb1 (MGI:MGI:96182)
GO-CAM causal activity model. Organism: Mus musculus.

Annotated activities:
- Hoxb1 has DNA binding [direct assay: PMID 7911971]
- Hoxb1 acts causally upstream of or within positive regulation of transcription by RNA polymerase II [direct assay: PMID 18787068]
- Hoxb1 acts causally upstream of or within facial nerve structural organization [mutant phenotype: PMID 8898234]
- Hoxb1 acts causally upstream of or within anterior/posterior pattern specification (occurs in vertebral column) [genetic interaction: PMID 10885747]
- Hoxb1 acts causally upstream of or within anatomical structure formation involved in morphogenesis (results in formation of anatomical entity 2nd branchial arch) [genetic interaction: PMID 10529420]
- Hoxb1 acts causally upstream of or within anatomical structure morphogenesis [genetic interaction: PMID 10529420]
- Hoxb1 acts causally upstream of or within anterior/posterior pattern specification (occurs in future hindbrain) [genetic interaction: PMID 10529420]
- Hoxb1 acts causally upstream of or within rhombomere 5 development (results in development of rhombomere 5) [genetic interaction: PMID 10529420]
- Hoxb1 acts causally upstream of or within rhombomere 4 development (results in development of rhombomere 4) [genetic interaction: PMID 10529420]
- Hoxb1 acts causally upstream of or within embryonic skeletal system morphogenesis [genetic interaction: PMID 10885747]
- Hoxb1 acts causally upstream of or within rhombomere development [direct assay: PMID 21320481]
- Hoxb1 acts causally upstream of or within facial nucleus development (results in development of facial nucleus) [mutant phenotype: PMID 8898234]
- Hoxb1 has sequence-specific DNA binding [genetic interaction: PMID 18787068]
Other statements:
- Hoxb1 (contributes to RNA polymerase II cis-regulatory region sequence-specific DNA binding (input Hoxb2)) [direct assay: PMID 9242495]